CAMK2A (calcium/calmodulin dependent protein kinase II alpha)
Homo sapiens, PhosphoSitePlus kinase-substrate dataset

Notation: residue and position, then seven residues on each side, with modifiable residues in lower case

Substrates (73):
- AKAP5 (A-kinase anchoring protein 5): S92 LVtRRKRsESsKQQK in WSK (in vitro); T87 AsLKRLVtRRKRsES in WSK (in vitro)
- ALOX5 (arachidonate 5-lipoxygenase): S272 CsLERQLsLEQEVQQ in Lipoxygenase (in vitro)
- APOBEC3G (apolipoprotein B mRNA editing enzyme catalytic subunit 3G): T218 WVRGRHEtyLCYEVE in NAD2 (in vitro, rat kinase)
- BECN1 (beclin 1): S96 MstEsANsFTLIGEA (in vivo); S93 ARMMstEsANsFTLI (in vivo); S90 IPPARMMstEsANsF (in vivo and in vitro)
- CACNA1H (calcium voltage-gated channel subunit alpha1 H): S1198 tPLRRAEsLDPRPLR (in vitro)
- CAMK2A (calcium/calmodulin dependent protein kinase II alpha): T286 sCMHRQEtVDCLKKF (in vivo and in vitro); T305 kLkGAILttMLAtRN (in vitro); T286 SCMHRQEtVDCLKKF (in vivo); T306 LkGAILttMLAtRNF (in vitro)
- CARD11 (caspase recruitment domain family member 11): S116 KEPTRRFstIVVEEG (in vitro)
- CD44 (CD44 molecule (IN blood group)): S706 LNGEAsksQEMVHLV (in vivo and in vitro)
- CDKN1B (cyclin dependent kinase inhibitor 1B): S10 NVRVSNGsPsLErMD (in vitro)
- CEBPB (CCAAT enhancer binding protein beta): S325 EQLSRELsTLRNLFk (in vitro, rat kinase)
- CHAT (choline O-acetyltransferase): T456 VDNIRSAtPEALAFV in Carn_acyltransf (in vitro)
- CLCN3 (Cl-/H+ antiporter 3): S109 ERHRRINsKKKESAW (in vivo and in vitro)
- CREB3L3 (cAMP responsive element binding protein 3 like 3): S395 ADTTREEsPGSPGAD (in vivo); S360 FAPVRVFsRTLHNDA (in vivo); T429 TLVLRNAtEGLGQVA (in vivo)
- CTNNB1 (catenin beta 1): S552 QDtQRRtsMGGtQQQ (in vitro); T332 VNIMRTytyEkLLWT (in vitro); T472 ICALRHLtsRHQEAE in Arm (in vitro)
- CYLD (CYLD lysine 63 deubiquitinase): S362 FyTLNGSsVDSQPQs in CYLD_phos_site (in vivo and in vitro); S418 TTENRFHsLPFsLtK in CYLD_phos_site (in vivo and in vitro); S772 LFKkIFPsLELNITD in UCH (in vivo and in vitro)
- DAGLA (diacylglycerol lipase alpha): S782 APLATMEsLSDTESL (in vitro); S808 RSIRGsPsLHAVLER (in vitro); S782 APLATMEsLSDTESL (in vivo, mouse kinase); S808 RSIRGsPsLHAVLER (in vivo, mouse kinase)
- DLG4 (discs large MAGUK scaffold protein 4): S73 ITLERGNsGLGFsIA in PDZ (in vivo)
- DLGAP1 (DLG associated protein 1): S44 CRRMRSGsYIKAMGD (in vivo)
- EGFR (epidermal growth factor receptor): S768 DEAyVMAsVDNPHVC in PK_Tyr_Ser-Thr (in vitro, rat kinase); S1070 DsFLQRyssDPtGAL (in vitro, rat kinase); S1166 QkGsHQIsLDNPDyQ (in vitro, rat kinase); S1071 sFLQRyssDPtGALt (in vitro, rat kinase); S1081 tGALtEDsIDDtFLP (in vitro, rat kinase)
- ERBB2 (erb-b2 receptor tyrosine kinase 2): T1172 AtLERPKtLsPGKNG (in vivo and in vitro, rat kinase)
- ESPL1 (extra spindle pole bodies like 1, separase): S1501 TDNWRKMsFEILRGs (in vitro)
- ETS1 (ETS proto-oncogene 1, transcription factor): S285 QRVPsyDsFDsEDyP in Ets1_N_flank (in vivo and in vitro); S282 NsLQRVPsyDsFDsE in Ets1_N_flank (in vivo and in vitro); S257 DsFEsIEsyDsCDRL in Ets1_N_flank (in vivo and in vitro); S251 GkLGGQDsFEsIEsy in Ets1_N_flank (in vivo and in vitro)
- ETS2 (ETS proto-oncogene 2, transcription factor): S310 LDVQRVPsFEsFEDD in Ets1_N_flank (in vivo and in vitro); S313 QRVPsFEsFEDDCsQ in Ets1_N_flank (in vivo and in vitro); S246 FPkSRLSsVsVTYCS in Ets1_N_flank (in vitro)
- FBXO43 (F-box protein 43): T234 FSQQKTStIDDSKDD (in vitro)
- FLNA (filamin A): S2523 VTGPRLVsNHsLHET (in vivo)
- GFPT1 (glutamine--fructose-6-phosphate transaminase 1): S261 CNLsRVDsttCLFPV (in vitro)
- GLO1 (glyoxalase I): T107 ELTHNWGtEDDETQS in Glyoxalase (in vivo)
- GRIA1 (glutamate ionotropic receptor AMPA type subunit 1): S567 FSPYEWHsEEFEEGR in Lig_chan (in vitro)
- GRIN2A (glutamate ionotropic receptor NMDA type subunit 2A): S1459 RVYKKMPsIESDV__ in NMDAR2_C (in vivo and in vitro)
- GRIN2B (glutamate ionotropic receptor NMDA type subunit 2B): S1303 NKLRRQHsyDtFVDL in NMDAR2_C (in vitro)
- HDAC5 (histone deacetylase 5): S498 RPLSRtQsSPLPQsP (in vivo); S259 FPLRkTAsEPNLKVR (in vivo)
- HRH1 (histamine receptor H1): T142 YLKYRtKtRASATIL in 7tm_1 (in vitro); S398 WKRLRsHsRQyVSGL in 7tm_1 (in vitro); S396 FTWKRLRsHsRQyVS in 7tm_1 (in vitro); T140 LRYLKYRtKtRASAT in 7tm_1 (in vitro)
- HSF1 (heat shock transcription factor 1): S230 PkYSRQFsLEHVHGS (in vitro)
- ID1 (inhibitor of DNA binding 1): S36 GEVVRCLsEQSVAIS (in vitro)
- IL6ST (interleukin 6 cytokine family signal transducer): S782 QVFSRsEsTQPLLDS (in vitro)
- ITGB1 (integrin subunit beta 1): T788 PIyksAVttVVNPky in Integrin_b_cyt (in vivo); T789 IyksAVttVVNPkyE in Integrin_b_cyt (in vivo)
- ITGB1BP1 (integrin subunit beta 1 binding protein 1): T38 GGLsRsstVAsLDTD in ICAP-1_inte_bdg (in vivo)
- ITPKA (inositol-trisphosphate 3-kinase A): T311 EHAQRAVtKPRYMQW in IPK (in vivo and in vitro)
- KCND1 (potassium voltage-gated channel subfamily D member 1): S555 TASVSRGsMQELDML (in vivo)
- KCNJ11 (potassium inwardly rectifying channel subfamily J member 11): T180 QAHRRAEtLIFSKHA (in vivo and in vitro); T224 MQVVRKTtSPEGEVV in IRK_C (in vivo and in vitro)
- KCNQ2 (potassium voltage-gated channel subfamily Q member 2): S438 QTVRRsPsADQSLED in KCNQ_channel (in vitro)
- KIF3A (kinesin family member 3A): S687 KTGRRKRsAkPEtVI (in vitro)
- MAPT (microtubule associated protein tau): S262 NVKskIGstENLkHQ in Tubulin-binding (in vitro); S416 sNVsstGsIDMVDsP (in vitro); T231 KKVAVVRtPPKsPss (in vitro, rat kinase); S315 PVVSGDTsPRHLsNV (in vitro, rat kinase); S346 PVVSGDTsPRHLSNV (in vitro, rat kinase); T173 KKVAVVRtPPKsPSS (in vitro, rat kinase); S396 GAEIVyKsPVVsGDt (in vitro, rat kinase); S404 PVVsGDtsPRHLsNV (in vitro, rat kinase); S262 NVKskIGstENLkHQ in Tubulin-binding (in vivo and in vitro, rat kinase); T231 KKVAVVRtPPKsPSS (in vitro, rat kinase); S365 GAEIVYKsPVVsGDT (in vitro, rat kinase); S307 GAEIVYKsPVVSGDT (in vitro, rat kinase); S373 PVVsGDTsPRHLSNV (in vitro, rat kinase); S338 GAEIVYKsPVVSGDT (in vitro, rat kinase); S177 VVRtPPKsPSSAKSR (in vitro, rat kinase); S235 VVRtPPKsPSSAKSR (in vitro, rat kinase); S235 VVRtPPKsPssAKsR (in vitro, rat kinase)
- NCOR2 (nuclear receptor corepressor 2): S2426 AsGDRPPsVSSVHsE (in vivo and in vitro); S2453 VWEDRPssAGstPFP (in vitro)
- NOX5 (NADPH oxidase 5): S498 RSVtMRKsQRSsKGS in FAD_binding_8 (in vitro); S475 WTNRLYEsFKASDPL in FAD_binding_8 (in vivo and in vitro); S659 ANKEKKDsITGLQTR in NAD_binding_6 (in vitro); S502 MRKsQRSsKGSEILL in FAD_binding_8 (in vitro); T494 KRLsRSVtMRKsQRS in FAD_binding_8 (in vitro)
- NR1I2 (nuclear receptor subfamily 1 group I member 2): T290 LCQLRFNtVFNAETG in Hormone_recep (in vivo and in vitro)
- NUMB (NUMB endocytic adaptor protein): S276 EQLARQGsFrGFPAL in NumbF (in vitro, rat kinase)
- OPRM1 (opioid receptor mu 1): S268 LKsVRMLsGsKEKDR in 7tm_1 (in vivo)
- PLA2G4A (phospholipase A2 group IVA): S515 SDFATQDsFDDDELD in PLA2_B (in vivo and in vitro, rat kinase)
- PLCB3 (phospholipase C beta 3): S537 PSLEPQKsLGDEGLN (in vivo and in vitro)
- PLN (phospholamban): T17 SAIRRAstIEMPQQA in Phospholamban (in vivo)
- PPP1R14A (protein phosphatase 1 regulatory inhibitor subunit 14A): S130 GLRQPsPsHDGsLsP in PP1_inhibitor (in vitro)
- PPP2R2B (protein phosphatase 2 regulatory subunit Bbeta): S22 PNTILsssCHTEADI (in vitro); S20 RPPNTILsssCHTEA (in vitro); S21 PPNTILsssCHTEAD (in vitro)
- PTTG1 (PTTG1 regulator of sister chromatid separation, securin): S31 LkLGsGPsIkALDGR in Securin (in vivo); S89 KQKQPsFsAKKMTEK in Securin (in vivo); T66 AtRkALGtVNRATEK in Securin (in vivo); S87 PLKQKQPsFsAKKMT in Securin (in vivo)
- RCHY1 (ring finger and CHY zinc finger domain containing 1): T154 ICLEDIHtsRVVAHV in zf-RING_2 (in vivo and in vitro); S155 CLEDIHtsRVVAHVL in zf-RING_2 (in vivo and in vitro)
- RRAD (RRAD, Ras related glycolysis inhibitor and calcium channel regulator): S273 AGTRRREsLGKKAKR (in vitro)
- RYR2 (ryanodine receptor 2): S2814 IsQTSQVsVDAAHGY (in vivo); S2808 YNRTRRIsQTSQVsV (in vitro); S2814 IsQTSQVsVDAAHGY (in vivo, mouse kinase)
- SCN5A (sodium voltage-gated channel alpha subunit 5): T455 LTIRGVDtVsRssLE (in vitro); S484 KRRKRMssGtEECGE (in vitro); S457 IRGVDtVsRssLEMs (in vitro); S12 LLPRGTssFRRFtRE (in vitro); S61 PQLDLQAsKKLPDLY (in vitro); S464 sRssLEMsPLAPVNs (in vitro); S571 PWPLRRtsAQGQPsP in Na_trans_cytopl (in vivo and in vitro); S528 KPRssrGsIFtFRRR in Na_trans_cytopl (in vitro); S497 GEDRLPKsDsEDGPR (in vitro); S1925 QRsLKHAsFLFRQQA (in vitro); S510 PRAMNHLsLTrGLsR in Na_trans_cytopl (in vitro); S11 FLLPRGTssFRRFtR (in vitro); S577 tsAQGQPsPGTSAPG in Na_trans_cytopl (in vitro); S1934 LFRQQAGsGLsEEDA (in vitro); S539 FRRRDLGsEADFADD in Na_trans_cytopl (in vitro); S516 LsLTrGLsRTsMKPR in Na_trans_cytopl (in vivo and in vitro); S460 VDtVsRssLEMsPLA (in vitro); S483 sKRRKRMssGtEECG (in vitro); T17 TssFRRFtREsLAAI (in vitro); S1920 RRHLLQRsLKHAsFL (in vitro); S1885 KFMAANPsKISYEPI (in vitro); S667 QRALsAVsVLtsALE in Na_trans_cytopl (in vitro); S20 FRRFtREsLAAIEKR (in vitro); S1937 QQAGsGLsEEDAPER (in vitro); S1865 TKRVLGEsGEMDALK (in vitro); S2007 DLADFPPsPDRDRES (in vitro); S1503 NAMKKLGsKKPQKPI (in vitro); S471 sPLAPVNsHERRsKR (in vitro); S1998 RGSDYSHsEDLADFP (in vitro); S1003 AAQGQLPsCIATPYS in Na_trans_assoc (in vitro); T570 VPWPLRRtsAQGQPs in Na_trans_cytopl (in vitro); S664 GARQRALsAVsVLts in Na_trans_cytopl (in vitro); S42 GSTTLQEsREGLPEE (in vitro); S499 DRLPKsDsEDGPRAM (in vitro)
- SCN8A (sodium voltage-gated channel alpha subunit 8): T642 RSVKRNstVDCNGVV in Na_trans_cytopl (in vivo and in vitro); S541 NRIGRKFsIMNQsLL (in vivo); S561 PFLSRHNsKSSIFSF in Na_trans_cytopl (in vivo); S641 RRSVKRNstVDCNGV in Na_trans_cytopl (in vivo)
- SLC1A3 (solute carrier family 1 member 3): T26 QQGVRKRtLLAKkkV (in vitro); T37 KkkVQNItkEDVKSY (in vitro)
- SLC6A3 (solute carrier family 6 member 3): S13 CsVGLMssVVAPAKE (in vitro, mouse kinase); S4 ____MsKskCsVGLM (in vitro, mouse kinase); S12 kCsVGLMssVVAPAK (in vitro, mouse kinase); S2 ______MsKskCsVG (in vitro, mouse kinase); S7 _MsKskCsVGLMssV (in vitro, mouse kinase)
- SLC6A4 (solute carrier family 6 member 4): S13 LNSQKQLsACEDGED (in vitro)
- SLN (sarcolipin): T5 ___MGINtRELFLNF in Sarcolipin (in vitro)
- SMAD2 (SMAD family member 2): S260 TLsPVNHsLDLQPVT (in vivo and in vitro); S110 SFSEQTRsLDGRLQV in MH1 (in vivo and in vitro); S240 SDQQLNQsMDTGsPA (in vivo and in vitro)
- SNCA (synuclein alpha): S129 NEAyEMPsEEGyQDy in Synuclein (in vitro)
- SPR (sepiapterin reductase): S213 QQLARETsVDPDMRK in adh_short (in vitro)
- SPTBN4 (spectrin beta, non-erythrocytic 4): S2254 RRPERQEsVDQSEEA (in vivo)
- SRF (serum response factor): S103 RGLKRsLsEMEIGMV (in vitro)
- STMN1 (stathmin 1): S16 kELEKrAsGQAFELI in Stathmin (in vivo)
- TCAP (titin-cap): S157 GALRRsLsRSMsQEA in Telethonin (in vitro); S161 RsLsRSMsQEAQRG_ in Telethonin (in vitro)
- TH (tyrosine hydroxylase): S35 AIMVRGQsPRFIGRR in TOH_N (in vitro); S19 KGFRRAVsELDAKQA in TOH_N (in vitro); S71 RFIGRRQsLIEDARK in TOH_N (in vitro); S44 RFIGRRQsLIEDARK in TOH_N (in vitro); S19 KGFRRAVsELDAKQA in TOH_N (in vivo and in vitro); S40 RFIGRRQsLIEDARK in TOH_N (in vitro); S19 KGFRRAVsELDAKQA in TOH_N (in vivo); S44 RFIGRRQsLIEDARK in TOH_N (in vitro, rat kinase); S19 KGFRRAVsELDAKQA in TOH_N (in vitro, rat kinase); S67 RFIGRRQsLIEDARK in TOH_N (in vitro, rat kinase); S71 RFIGRRQsLIEDARK in TOH_N (in vitro, rat kinase); S40 RFIGRRQsLIEDARK in TOH_N (in vitro, rat kinase)
- TPH2 (tryptophan hydroxylase 2): S19 YWARRGFsLDSAVPE (in vitro, rat kinase)
- VIM (vimentin): S83 GVRLLQDsVdFsLAd in Filament_head (in vivo)
